Candidate Homo sapiens genes, from OCR of the figure and alias matching: NF2, WWC1, MST1, MOB1A, LATS1, LATS2, GLI2, AREG

Caption: Hippo signaling pathway. In response to high cell density, NF2 and WWC1 activate the Hippo signaling pathway by binding to LATS1/2 to facilitate their activation by MST1/2. In turn, MST1/2 bind to the cofactor, SAV1, to form an enzymatic complex that phosphorylates and activates the LATS1/2 kinases, and the MOB1A/B regulatory subunits of LAST1/2. Subsequently, LATS1/2 phosphorylate the transcriptional coactivators, YAP and TAZ, which in turn translocate in the cytoplasm and get inactivated. In cancer, the Hippo signaling is abnormally inactivated and LATS1/2 are not activated by MST1/2. The YAP/TAZ complex translocates to the nucleus and binds with TEAD to activate the transcription of its target genes, including CTGF, CYR61, Gli2 and AREG. NF2, neurofibromatosis type 2; WWC1, WW And C2 domain containing 1 gene; LATS1/2, large tumor suppressors 1 and 2; MST1/2, upstream sterile 20-like kinase 1 and 2; SAV1, Salvador homologue 1; MOB1A/B, MOB kinase activator 1A and B; YAP, Yes-associated protein; TAZ, transcriptional coactivator with PDZ-binding motif; TEAD, transcriptional enhancer factor domain; CTGF, connective tissue growth factor; CYR61, cysteine-rich angiogenic inducer 61; Gli2, glioma-associated oncogene family zinc finger 2; AREG, amphiregulin.
Paper: Hippo/TEAD4 signaling pathway as a potential target for the treatment of breast cancer. Yujian Wu, et al. Oncol Lett. 2021 Apr;21(4):313. PMC7933775, Figure 1
Pathway figure: Hippo signaling pathway
